MNXR195936: R06545

Reaction: (E)-4-coumaroyl-CoA + Cyanin = Shisonin + CoA
Mass and charge balanced.
Compounds:
- (E)-4-coumaroyl-CoA (MNXM1363816; chebi:85008), C30H38N7O18P3S, charge -4, SMILES CC(C)(COP(=O)([O-])OP(=O)([O-])OC[C@H]1O[C@@H](N2C=NC3=C2N=CN=C3N)[C@H](O)[C@@H]1OP(=O)([O-])[O-])[C@@H](O)C(=O)NCCC(=O)NCCSC(=O)/C=C/C1=CC=C(O)C=C1
- Cyanin (MNXM1371152; seedM:cpd05546), C27H30O16, charge 0, SMILES O=C1C=C2OC(C3=CC=C(O)C(O)=C3)=C(O[C@@H]3O[C@H](CO)[C@@H](O)[C@H](O)[C@H]3O)C=C2C(O[C@@H]2O[C@H](CO)[C@@H](O)[C@H](O)[C@H]2O)=C1
- Shisonin (MNXM1369265; seedM:cpd08879), C36H36O18, charge 0, SMILES O=C1C=C2OC(C3=CC=C(O)C(O)=C3)=C(O[C@@H]3O[C@H](COC(=O)/C=C/C4=CC=C(O)C=C4)[C@@H](O)[C@H](O)[C@H]3O)C=C2C(O[C@@H]2O[C@H](CO)[C@@H](O)[C@H](O)[C@H]2O)=C1
- CoA (MNXM727276; chebi:57287), C21H32N7O16P3S, charge -4, SMILES CC(C)(COP(=O)([O-])OP(=O)([O-])OC[C@H]1O[C@@H](N2C=NC3=C2N=CN=C3N)[C@H](O)[C@@H]1OP(=O)([O-])[O-])[C@@H](O)C(=O)NCCC(=O)NCCS
EC numbers: 2.3.1.-

The same reaction in each source database:
- ModelSEED rxn07112 (R06545; 4-hydroxycinnamoyl-CoA:cyanidin 3,5-O-diglucoside 6''-O-acyltransferase): 4-Coumaroyl-CoA + Cyanin = CoA + Shisonin
- ModelSEED rxn24662 (RXN-8170.c): 4-Coumaroyl-CoA + cyanidin-3,5-diglucoside = CoA + Shisonin
